Engineering Escherichia coli Biofilms for Curcumin Production
Engineering Escherichia coli Biofilms for Curcumin Production. Ana Azevedo, et al. Molecules. 2025 May;30(9). PMC12073880, F5

Curcumin biosynthetic pathway
